Schematic presentation of erinacine A prevention against MPP+-induced neurotoxicity via either induction of the p-PAK1/cdc42/PI3K/AKT/LIMK2 cell survival pathways or the reduction of the IRE1A/TRAF2/ASK1/GADD45/p21 cell death pathway
Post-Treatment with Erinacine A, a Derived Diterpenoid of H. erinaceus, Attenuates Neurotoxicity in MPTP Model of Parkinson’s Disease. Kam-Fai Lee, et al. Antioxidants (Basel). 2020 Feb;9(2):137. PMC7070543, F9

Schematic presentation of erinacine A prevention against MPP+-induced neurotoxicity via either induction of the p-PAK1/cdc42/PI3K/AKT/LIMK2 cell survival pathways or the reduction of the IRE1α/TRAF2/ASK1/GADD45/p21 cell death pathway. In addition to decreasing the cell death pathways (IRE1α/TRAF2, ASK1, GADD45, and p21), our findings revealed a new paradigm for erinacine A to enhance the neuronal survival pathways (PAK1/AKT/LIMK2/ERK/Cofilin) that could protect neurons against MPP+ injury.

Candidate Homo sapiens genes, from OCR of the figure and alias matching: PAK1, LIMK2, CDC42, TRAF2
